Procaine Action Pathway
Source: PathBank, through Pathway Commons. Organism: Homo sapiens.
These relations were computed from reaction records, so a cited paper may support only one of the underlying steps.

Relations between its molecules:
Each of ABCC8, KCND2, KCNE2, KCNH2, KCNIP2 catalyses a step that precedes the step catalysed by ATP1A1, ATP1A2, ATP1A3, ATP1A4, ATP1B1, ATP1B2, ATP1B3, FXYD2 [PMID 2430951, 2477373, 2559024, 2838329, 8798450, 8918259 and 64 more].
ALG10B catalyses a step that precedes the step catalysed by ATP1A1, ATP1A2, ATP1A3, ATP1A4, ATP1B1, ATP1B2, ATP1B3, FXYD2.
Each of ATP1A1, ATP1A2, ATP1A3, ATP1A4, ATP1B1, ATP1B2, ATP1B3, FXYD2 catalyses a step that precedes the step catalysed by CHRNA4, CHRNB2, SCN10A, SCN1B, SCN5A [PMID 1309946, 1325650, 2430951, 2477373, 2559024, 2838329 and 51 more]; SNTA1, SNTB1, SNTB2.
Each of CHRNA4, CHRNB2 catalyses a step that precedes the step catalysed by ATP1A1, ATP1A2, ATP1A3, ATP1A4, ATP1B1, ATP1B2, ATP1B3, FXYD2 [PMID 1309946, 1325650, 2430951, 2477373, 2559024, 2838329 and 51 more].
Each of ABCC8, KCND2, KCNE2, KCNH2, KCNIP2 controls transport of the chemical potassium(1+) [PMID 9023774, 9230439, 9452476, 9831708, 10025409, 10219239 and 51 more].
ALG10B controls transport of the chemical potassium(1+).
Each of CACNA1A, CACNB1, GRIN1, GRIN2A, ORAI1 controls transport of the chemical calcium(2+) [PMID 1309948, 2457808, 2844759, 5961668, 6218823, 8107964 and 49 more].
Each of CACNA1C, CACNA2D2 controls transport of the chemical calcium(2+) [PMID 1309948, 2457808, 2844759, 5961668, 6218823, 7641683 and 63 more].
Each of CACNA1G, CACNA1H, GRIN3A, KCNQ2, KCNQ3, KCNQ4, KCNQ5 controls transport of the chemical calcium(2+).
Each of CHRNA4, CHRNB2 controls transport of the chemical sodium(1+) [PMID 1309946, 1325650, 7720699, 8626462, 8987816, 9037075 and 38 more]; potassium(1+); calcium(2+) [PMID 1309948, 2457808, 2844759, 5961668, 6218823, 8107964 and 49 more].
Each of SCN10A, SCN1B, SCN5A controls transport of the chemical sodium(1+) [PMID 1309946, 1325650, 7720699, 8626462, 8987816, 9037075 and 38 more].
Each of SNTA1, SNTB1, SNTB2 controls transport of the chemical sodium(1+).
Found in complexes with one another: ATP1A1, ATP1A2, ATP1A3, ATP1A4, ATP1B1, ATP1B2, ATP1B3, FXYD2 [PMID 14681455, 18075585, 19542013, 21228272, 25772291, 35803952 and 1 more].
Found in complexes with one another: CACNA1A, CACNA2D2, CACNB1.
Found in complexes with one another: GRIN1, GRIN2A, GRIN3A [PMID 14681455, 18184566, 19793963, 22246434, 24386575, 25556790 and 1 more].
Found in complexes with one another: CHRNA4, CHRNB2 [PMID 12202488].
Found in complexes with one another: KCND2, KCNIP2 [PMID 11747815, 14681455].
Found in complexes with one another: SCN10A, SCN1B.

Genes (36): ABCC8, ALG10B, ATP1A1, ATP1A2, ATP1A3, ATP1A4, ATP1B1, ATP1B2, ATP1B3, CACNA1A, CACNA1C, CACNA1G, CACNA1H, CACNA2D2, CACNB1, CHRNA4, CHRNB2, FXYD2, GRIN1, GRIN2A, GRIN3A, KCND2, KCNE2, KCNH2, KCNIP2, KCNQ2, KCNQ3, KCNQ4, KCNQ5, ORAI1, SCN10A, SCN1B, SCN5A, SNTA1, SNTB1, SNTB2
Small molecules (3): calcium(2+); potassium(1+); sodium(1+)